MNXR192405: rll_522

Reaction: PMF [side 1] + asparagine [side 1] = PMF [side 2] + L-asparagine [side 2]
Mass and charge balanced. Transport between compartments.
Compounds:
- PMF (MNXM01; mnx:PMF), H, charge 1, SMILES [H+]
- asparagine (MNXM1107820; chebi:22653), C4H8N2O3, charge 0, SMILES NC(=O)CC(N)C(=O)O
- L-asparagine (MNXM1107821; chebi:58048), C4H8N2O3, charge 0, SMILES NC(=O)C[C@H]([NH3+])C(=O)[O-]

The same reaction in each source database:
- ModelSEED rxn11321 (rll_522): H+ [outside] + Asparagine [outside] = H+ [inside] + L-Asparagine [inside]
